Organism: Shewanella sp. (strain MR-4)

Sub-pathway: (S)-dihydroorotate from bicarbonate
Step 3 of 3: Dihydroorotase, gene pyrC (Shewmr4_0860), UniProt Q0HLX7, EC 3.5.2.3
  (S)-dihydroorotate + H2O = N-carbamoyl-L-aspartate + H(+) [RHEA:24296]
  Cofactors: Zn(2+)
  Evidence for the pathway: by sequence model

Sub-pathway: orotate from (S)-dihydroorotate (quinone route)
Step 1 of 1: Dihydroorotate dehydrogenase (quinone), gene pyrD (Shewmr4_1681), UniProt Q0HJL0, EC 1.3.5.2
  (S)-dihydroorotate + a quinone = orotate + a quinol [RHEA:30187]
  Cofactors: FMN
  Location: Cell membrane; Peripheral membrane protein
  Function: Catalyzes the conversion of dihydroorotate to orotate with quinone as electron acceptor.
  Evidence for the pathway: by sequence model

Pathway: UMP biosynthesis via de novo pathway (pyrimidine metabolism) in Shewanella sp. (strain MR-4).
